# MSN (moesin)

Organism: Homo sapiens
Source: PhosphoSitePlus regulatory sites

Modified sites with a known effect (2):
- T66 phosphorylation: LKLNKKVtAQDVRKE | domain FERM_N | function: intracellular localization | process: carcinogenesis, induced; cell motility, induced; cell growth, induced; cell adhesion, inhibited | note: cell spreading inhibited, moesin distribution regulation, increased cell migration and cell invasion and  metastasis | PMID 24755472
- T558 phosphorylation: LGRDKYKtLRQIRQG | domain ERM_C | function: receptor internalization, induced; protein stabilization; molecular association, regulation; activity, inhibited; phosphorylation; activity, induced; intracellular localization; protein conformation | process: carcinogenesis, induced; carcinogenesis, inhibited; cell growth, inhibited; cell motility, induced; cell motility, inhibited; cell adhesion, inhibited; signaling pathway regulation; cell motility, altered; cytoskeletal reorganization | protein binding: FBXW7 (disrupted); RhoGDI alpha (induced); MCAM (induced) | note: regulates the  AKT-Moesin-SKP2 pathway, inhibits protein degradation by FBXW2 | PMID 19255442; 19395553; 21725352; 21864676; 25799996; 33836044; 34603794; 36100057; 37736741

Protein type: Cytoskeletal; Motility/polarity/chemotaxis
UniProt: P26038
